ZNF512B (zinc finger protein 512B)
Homo sapiens, CollecTRI

Content: signed transcription factor to target gene interactions collected from curated and text-mined resources

Targets with no sign in the literature, counted as activated by default (1):
- ZNF512B (zinc finger protein 512B): ExTRI; PMID 21665992
